KRINKE_SA_UP
Arabidopsis thaliana, PlantGSEA

SA-induced by overlaps between clusters regulated positively by NPR1 and either positively or negatively by a n-butanol sensitive pathway in response to SA. (Table SII PubmedID:19304931)

Collection: Literature

Genes (245):
STR16 NAP SAG24 AT2G39270 SOUL-1 ROC3 AT4G21110 AT4G22240 AIG2 ATG8F SEC22 FD1 PLP3a RMA3 AT1G21400 J11 ACD11 AOX1A TSB2 AT2G37750 RSZ22a SAUR36 PDIL2-3 SUMO1 AT1G60010
RAP2.6 ERD15 PR4 AT2G30000 PSAE-1 AT4G38540 AT1G51400 SOT12 AT3G48140 AT2G41090 GT72B1 AT4G25300 AT5G03545 YLS5 AT2G41650 SRG1 AT4G13180 TRX3 EDS1 AT1G61780 CYP711A1 AT2G07180 SUR1 AT4G38980 AT2G43530
GPX6 AT1G64850 DOT1 TRX5 AT2G38870 ATOZI1 ILL3 PSBR PMT6 AT4G31860 AT4G10500 AT4G34630 AT2G15580 CAMBP25 NRAMP1 AT1G14200 WRKY60 APK2B CPK27 CYP709B3 IAA28 AT4G31790 AT4G23470 FH8 AT2G04400
AT4G21580 AT4G15610 ATG8B AT4G25170 MAPKKK14 ELF5A-1 GSTU7 WES1 AT5G25940 AT2G07640 TRXF1 AAP1 UBC11 MT2A CYP81D1 AT4G37900 GSTF8 TIR SARA1A BSH PSAD-1 SAD2 RD2 DI21 PGDH
GRP3S AT1G15270 AT2G34160 CSD1 CTF2B AT4G26550 DIR6 AT2G37120 ERF2 C4H ATI2 CKS1 UGT74F2 BIP3 AT2G47640 PIP1A CYP79B3 KNAT1 AT4G22310 GSTU19 ZIP5 AT4G32930 AT4G22610 GRP-3 AT4G33980
MT3 NFD2 AT4G34920 RAC3 TRXF2 PDIL1-3 AT2G25720 ATL2 AT4G36090 ECS1 AT5G01650 PAD4 AT3G48030 AT2G42360 LTI30 GLYI4 FD3 MLO12 AT1G62420 AT4G39670 AKR4C8 AT4G31310 MPK4 HVA22A AT1G56190
GSTF2 LSM2 PFK3 AT2G25510 AT2G31090 PGR5 AT1G16260 scpl39 HCF153 AT2G41380 WRKY25 RAV2 ELF4 PYL7 AT3G57700 AT2G24360 CYP76C2 AT1G10590 AAT1 TGA1 SELT NIP1;2 ACS7 SNAP33 NF-YB1
LIN2 IBR10 HIPP22 EP3 UGT87A2 AT1G01490 PORB AT4G37830 TSPO HB-7 AtCaN2 NQR KNAT5 AT2G25450 AT3G48080 OS9 FAD2 NPR1 GRP2B AT2G21640 SIP3 AT2G33220 AT2G29340 TET8 AT2G42350
AT4G28030 TI1 NRPB6B ATDAD1 MAPR3 MAP2A PH1 MEK1 GLP5 AT1G15230 AT2G33830 AT2G40600 NF-YC2 AT4G26130 AT2G44240 AT4G38550 NdhS TRX2 AT5G05320 PAP10 AT1G03400 AT2G19740 HESO1 GOX3 AT1G79510
MSS1 ADR1-L1 AT2G36930 SERK4 CHX17 SAPX AT2G30550 TBP1 TRE1 AT1G78550 AIRP1 AT4G24440 AMT1;1 RLK SAG21 AT2G26690 AT1G34750 AT2G04900 AT2G23200 AT1G15400
